2R-3R-Flavan-3-O-glucosides (cpd36581) in ModelSEED biochemistry

formula C21H16O8R8, charge 0; SMILES *c1c(*)c(*)c2c(c1*)C[C@@H](O)[C@@H](c1c(*)c(*)c(*)c(O[C@@H]3O[C@H](CO)[C@@H](O)[C@H](O)[C@H]3O)c1*)O2

Synonyms: a (2R,3R)-flavan-3-ol-3'-O-glucoside; a 2,3-cis-flavan-3-ol-3'-O-glucoside

MetaCyc 2R-3R-Flavan-3-O-glucosides

Formed in:
- UDP-glucose + CPD-10414 <=> UDP + H+ + 2R-3R-Flavan-3-O-glucosides (rxn46039, EC 2.4.1.M12)
Consumed in:
- O2 + 6 H+ + 2R-3S-Flavan-3-O-glucosides + 2R-3R-Flavan-3-O-glucosides <=> 2 H2O + 2 beta-D-Glucose + PA-N (rxn47395)